Pathway figure: Life Without Thyroid Hormone Receptor
Paper: Life Without Thyroid Hormone Receptor. Yun-Bo Shi. Endocrinology. 2021 Apr;162(4):bqab028. PMC7947273, F4
Automatic matches of the figure's words to Homo sapiens gene names (unchecked): LGR5, MSI1, PRMT1

Caption: The maturation of the mouse intestine after birth (upper panel) resembles the remodeling of the Xenopus intestine during metamorphosis (lower panel). In both cases, adult stem cells are formed from larval/neonatal epithelial cells when plasma T3 level becomes high. In mouse, the cells in the intervillus region develop into adult stem cells expressing protein arginine methyltransferase 1 (PRMT1) and hedgehog (hh) (green cells with irregular-shaped dark nuclei) and invaginate into the underlying connective tissue to form the crypts. In Xenopus, most larval epithelial cells undergo apoptosis in response to rising levels of T3 during metamorphosis but some larval epithelial cells undergo dedifferentiation to develop into adult stem cells expressing, as in mouse intestine, high levels of PRMT1 and sonic hedgehog (hh) (green cells with irregular-shaped dark nuclei). In addition, adult stem cells in Xenopus also express well-known adult stem cell markers LGR5 and Msi1 as in adult mouse intestinal stem cells. Subsequent differentiation of the descendants of these adult stem cells in both mouse and Xenopus leads to the formation of adult epithelial cells to replace the suckling-type or larval-type epithelial cells, accompanied by the establishment of a self-renewing epithelial system with stem cells located in the bottom of the crypt (mouse)/epithelial fold (Xenopus). Note that in both mouse and Xenopus intestine, T3 also regulates known stem cell pathways, such as the WNT pathway. Modified after ().
